# D-Quinovosamine
KEGG compound C15479
Also called: 2-Amino-2,6-dideoxy-D-glucose

[Properties]
  Formula: C6H13NO4
  Exact mass: 163.0845
  Mol weight: 163.1717

[Classification]
  Compounds with biological roles > Carbohydrates > Monosaccharides > Amino sugars

[Cross-references]
  CAS: 6018-53-7
  PubChem: 17396473
  ChEBI: 59276
  NIKKAJI: J10.568F
